Mir152 (MGI:MGI:2676837)
GO-CAM causal activity model. Organism: Mus musculus.

Annotated activities:
- Mir152 acts causally upstream of or within cellular response to leukemia inhibitory factor [PMID 20439489]
- Mir152 acts causally upstream of or within sensory perception of sound [PMID 23646144]
- Mir152 acts causally upstream of or within cellular response to ethanol [PMID 19091803]